Equation: 4-hydroxybenzoate + (2E)-geranyl diphosphate = 3-geranyl-4-hydroxybenzoate + diphosphate
Left side:
- 4-hydroxybenzoate: CHEBI:17879; formula C7H5O3, charge -1; SMILES O=C([O-])c1ccc(O)cc1
- (2E)-geranyl diphosphate [geranyl diphosphate(3−)]: CHEBI:58057; formula C10H17O7P2, charge -3; SMILES CC(C)=CCC/C(C)=C/COP(=O)([O-])OP(=O)([O-])[O-]
Right side:
- 3-geranyl-4-hydroxybenzoate [3-geranyl-4-hydroxybenzoate(1−)]: CHEBI:60878; formula C17H21O3, charge -1; SMILES CC(C)=CCC/C(C)=C/Cc1cc(C(=O)[O-])ccc1O
- diphosphate [diphosphate(3−)]: CHEBI:33019; formula HO7P2, charge -3; SMILES O=P([O-])([O-])OP(=O)([O-])O
Reaction SMILES (left to right): O=C([O-])C1=CC=C(O)C=C1.CC(C)=CCC/C(C)=C/COP(=O)([O-])OP(=O)([O-])[O-]>>CC(C)=CCC/C(C)=C/CC1=C(O)C=CC(C(=O)[O-])=C1.O=P([O-])([O-])OP(=O)([O-])O
Status: approved, chemically balanced.

Enzymes curated in Swiss-Prot (2 proteins, 1 organisms):
- Lithospermum erythrorhizon (Purple gromwell) (Lithospermum officinale var. erythrorhizon): PGT-2 (Q8W404; experimental; PMID:11744717, PMID:9640665); PGT-1 (Q8W405; experimental; PMID:11744717, PMID:9640665)

Literature: PMID:9640665, PMID:19392660, PMID:11744717, PMID:1740455

Enzyme classification: EC 2.5.1.93, 4-hydroxybenzoate geranyltransferase
Gene Ontology function: GO:0102930 4-hydroxybenzoate geranyltransferase activity
Cross-references: MetaCyc RXN-8920; KEGG R09040
Rhea entry RHEA:27854.
